1-Methylnaphthalene (cpd09785) in ModelSEED biochemistry

formula C11H10, charge 0, mass 142.0; SMILES Cc1cccc2ccccc12; InChIKey QPUYECUOLPXSFR-UHFFFAOYSA-N

Synonyms: alpha-Methylnaphthalene; alpha-methylnaphthalene

KEGG C14082; MetaCyc CPD-22754

Formed in:
- H2O + NAD + 1-Naphthalenemethanol => NADH + O2 + ADP + 1-Methylnaphthalene (rxn31718, EC 1.14.13.-)
Consumed in:
- NADH + O2 + H+ + 1-Methylnaphthalene => NAD + cis-1,2-Dihydroxy-1,2-dihydro-8-methylnaphthalene (rxn04718, EC 1.14.12.12)
- NADH + O2 + H+ + 1-Methylnaphthalene => H2O + NAD + 1-Naphthalenemethanol (rxn04725, EC 1.14.13.-)